EC 3.4.17.21: Glutamate carboxypeptidase II (BRENDA) (part 1 of 8)
Reaction: release of an unsubstituted, C-terminal glutamyl residue, typically from Ac-Asp-Glu or folylpoly-gamma-glutamates
Class: Hydrolases > Acting on peptide bonds (peptidases) > Metallocarboxypeptidases
Synonyms: More, N-Acetylated-alpha-linked-acidic dipeptidase, N-Acetylated-alpha-linked acidic dipeptidase, N-Acetylated alpha-linked acidic dipeptidase, NAALADase, Prostrate-specific membrane antigen, Dipeptidase, acetylaspartylglutamate, Acetylaspartylglutamate dipeptidase, N-Acetylated-alpha-linked-amino dipeptidase, PSMA, Membrane glutamate carboxypeptidase, mGCP, Rat NAAG peptidase, PSM antigen, NAALA dipeptidase, EC 3.4.19.8, 100 kDa ileum brush border membrane protein, FGCP, Folylpoly-gamma-glutamate carboxypeptidase, I100, Ileal dipeptidylpeptidase, Prostate-specific membrane antigen, Prostate-specific membrane antigen homolog, PSM, Pteroylpoly-gamma-glutamate carboxypeptidase, glutamate carboxypeptidase, GCPII, NAADLADase, N-acetylated alpha-linked acid dipeptidase, prostate specific membrane antigen, GCP II, NAAG peptidase II, GCPIII, NAAG peptidase, glutamate carboxypeptidase III, N-acetylated-alpha-linked acidic dipeptidase 2, N-acetylated-alpha-linked acidic dipeptidase II, NAALADase II, NAADLADse, Naaladase I, N-acetyl-alpha-linked acidic dipeptidase I, NLD I, PMSA, N-acetyl-alpha-linked acidic dipeptidase, FOLH1, N-acetylaspartylglutamate peptidase, GPCPII, NAAG-hydrolyzing activity, folate hydrolase, glutamate carboxypeptidase II, folylpoly-gamma-glutamate carboxypeptidase II, N-acetylated-alpha-linked-acidic-dipeptidase, folate hydrolase 1, prostate-specificmembrane antigen, NAAG degradation enzyme, AMP1, altered meristem program1

Protein:
- Rattus norvegicus, Homo sapiens, Procambarus clarkii, Mus musculus, Macaca mulatta, Histoplasma capsulatum, Histoplasma capsulatum CDC105 [Bzdega 1997, Robinson 1987, Jackson 1996, Berger 1996, Berger 1995, Serval 1992, Subasinghe 1990, Serval 1990, Stauch Slusher 1990, Fuhrman 1994, Blakely 1988, Slusher 1992, Rojas 2002, Ajit 2003, Rodriguez 2001, Kozikowski 2001, Jackson 2001b, Majer 2003, Kozikowski 2004, Thomas 2000, Meighan 2003, Ghadge 2003, Thomas 2006, van der Post 2005, Ghosh 2005]
- further papers [Yamamoto 2004, Castelletti 2006, Ghosh 2004, Tsukamoto 2005, Majer 2006, Urazaev 2005, Christiansen 2005, Zhou 2005, Guilarte 2005, Aggarwal 2006, Liu 2006, Barinka 2004, Ding 2007, Lopreato 2008, Guilarte 2008, Han 2009, Thomas 2010, Liu 2010, Hillier 2009, Regino 2009, Dharmasiri 2009, Hlouchova 2009, Haffner 2009, Maresca 2009, Lapi 2009]
- further papers [Elsaesser-Beile 2009, Rubenstein 2009, Kularatne 2009b, Mannweiler 2009, Colombatti 2009, Ananias 2009, Liu 2009a, Kuroda 2009, Liu 2009b, Kuang 2010, Toyotome 2015, Ferraris 2014]
- C57/Bl mice; Mus musculus, Mus musculus C57/Bl [Kozela 2005]
- beagle; Canis lupus familiaris [Majer 2016]
- beagle dog; Canis lupus familiaris [Aggarwal 2006]
- bifunctional enzyme; Homo sapiens [Thomas 2006, Marchal 2004]
- bifunctional enzyme, gene PMSA; Homo sapiens [Ghosh 2004]
- bifunctional enzyme, gene folh1; Mus musculus [Ghosh 2004]
- cynomolgus monkey; Macaca fascicularis [Aggarwal 2006]
- female wistar rat; Rattus norvegicus [Carozzi 2008]
- male; Homo sapiens [Rawlings 1997, Gregorakis 1998, Maraj 1998, Fair 1997, Carter 1996, Pinto 1996, Heston 1997, Troyer 1997]
- male Long-Evans rats; Rattus norvegicus [Peng 2010, Xi 2010]
- male Wistar rats; Rattus norvegicus [Sanabria 2004]
- male sprague-dawley rats; Rattus norvegicus [Long 2005, Zhong 2005]
- persons of both sexes and different ages with schizophrenia; Homo sapiens [Ghose 2004]
- stably expressed in CHO cells; Rattus norvegicus [Jackson 2001a, Nan 2000]
- AMP1 (Q9M1S8); Arabidopsis thaliana [Shi 2013]
- Folh1 (O35409); Mus musculus [Knedlik 2017, Majer 2016]
- Folh1 (P70627); Rattus norvegicus [Luthi-Carter 1998, Hicks 2017, Endepols 2018]
- FOLH1 (Q04609); Homo sapiens [Mesters 2006, Davis 2005, Klusak 2009, Barinka 2008, Guo 2011, Kularatne 2009a, Lee 2013a, Choi 2014, Pavlicek 2014, Alt 2013, Navratil 2014, Knedlik 2014a, Lee 2013b, Choi 2018, Youn 2015, Novakova 2016a, Navratil 2016, Knedlik 2017, Tykvart 2015, Novakova 2016b, Naushad 2016, Knedlik 2014b, Ptacek 2018]
- Naalad2 (Q9CZR2) (gene Naalad2); Mus musculus [Bzdega 2004]

References:
[Luthi-Carter 1998] Luthi-Carter, R.; Berger, U.V.; Barczak, A.K.; Enna, M.; Coyle, J.T. Isolation and expression of rat brain cDNA encoding glutamate carboxypeptidase II (1998), Proc. Natl. Acad. Sci. USA, 95, 3215-3220.
[Rawlings 1997] Rawlings, N.D.; Barrett, A.J. Structure of membrane glutamate carboxypeptidase (1997), Biochim. Biophys. Acta, 1339, 247-252.
[Gregorakis 1998] Gregorakis, A.K.; Holmes, E.H.; Murphy, G.P. Prostrate-specific membrane antigen: current and future utility (1998), Semin. Urol. Oncol., 16, 2-12.
[Maraj 1998] Maraj, B.H.; Whelan, P.; Markham, A.F. Prostate-specific membrane antigen (1998), Br. J. Urol., 81, 523-528.
[Fair 1997] Fair, W.R.; Israeli, R.S.; Heston, W.D.W. Prostrate-specific membrane antigen (1997), Prostate, 32, 140-148.
[Bzdega 1997] Bzdega, T.; Turi, T.; Wroblewska, B.; She, D.; Chung, H.S.; Kim, H.; Neale, J.H. Molecular cloning of a peptidase against N-aspartylglutamate from a rat hippocampal cDNA library (1997), J. Neurochem., 69, 2270-2277.
[Robinson 1987] Robinson, M.B.; Blakely, R.D.; Couto, R.; Coyle, J.T. Hydrolysis of the brain dipeptide N-acetyl-L-aspartyl-L-glutamate (1987), J. Biol. Chem., 262, 14498-14506.
[Jackson 1996] Jackson, P.F.; Cole, D.C.; Slusher, B.S.; Stetz, S.L.; Ross, L.E.; Donzanti, B.A.; Trainor, D.A. Design, synthesis and biological activity of a potent inhibitor of the neuropeptidase N-acetylated alpha-linked acidic dipeptidase (1996), J. Med. Chem., 39, 619-622.
[Carter 1996] Carter, R.E.; Feldman, A.R.; Coyle, J.T. Prostrate-specific membrane antigen is a hydrolase with substrate and pharmacologic characteristics of a neuropeptidase (1996), Proc. Natl. Acad. Sci. USA, 93, 749-753.
[Pinto 1996] Pinto, J.T.; Suffoletto, B.P.; Berzin, T.M.; Qiao, C.H.; Lin, S.; Tong, W.P.; May, F.; Mukherjee, B.; Heston, W.D.W. Prostate-specific membrane antigen: a novel folate hydrolase in human prostatic carcinoma cells (1996), Clin. Cancer Res., 2, 1445-1451.
[Berger 1996] Berger, U.V.; Schwab, M.E. N-Acetylated alpha-linked acidic dipeptidase may be involved in axon-Schwann cell signalling (1996), J. Neurocytol., 25, 499-512.
[Berger 1995] Berger, U.V.; Carter, R.E.; McKee, M.; Coyle, J.T. N-Acetylated alpha-linked acidic dipeptidase is expressed by non-myelinating-Schwann cells in the peripheral nervous system (1995), J. Neurocytol., 24, 9-109.
[Serval 1992] Serval, V.; Galli, T.; Glowinski, J.; Lavielle, S. In vitro and in vivo inhibition of N-acetyl-L-aspartyl-L-glutamate catabolism by N-acetylated L-glutamate analogs (1992), J. Pharmacol. Exp. Ther., 260, 1093-1100.
[Subasinghe 1990] Subasinghe, N.; Schulte, M.; Chan, M.Y.M.; Roon, R.J.; Koerner, J.F.; Johnson, R.L. Synthesis of acyclic and dehydroaspartic acid analogues of Ac-Asp-Glu-OH and their inhibition of rat brain N-acetylated alpha-linked acidic dipeptidase (NAALA dipeptidase) (1990), J. Med. Chem., 33, 2734-2744.
[Serval 1990] Serval, V.; Barbeito, L.; Pittaluga, A.; Cheramy, A.; Lavielle, S.; Glowinski, J. Competitive inhibition of N-acetylated-alpha-linked acidic dipeptidase activity by N-acetyl-L-aspartyl-beta-linked L-glutamate (1990), J. Neurochem., 55, 39-46.
[Stauch Slusher 1990] Stauch Slusher, B.; Robinson, M.B.; Tsai, G.; Simmons, M.L.; Richards, S.S.; Coyle, J.T. Rat brain N-acetylated alpha-linked acidic dipeptidase activity (1990), J. Biol. Chem., 265, 21297-21301.
[Heston 1997] Heston, W.D.W. Characterization and glutamyl preferring carboxypeptidase function of prostrate specific membrane antigen: a novel folate hydrolase (1997), Urology, 49 (3A Suppl), 104-112.
[Fuhrman 1994] Fuhrman, S.; Palkovits, M.; Cassidy, M.; Neale, J.H. The regional distribution of N-acetylaspartylglutamate (NAAG) and peptidase activity against NAAG in the rat nervous system (1994), J. Neurochem., 62, 275-281.
[Blakely 1988] Blakely, R.D.; Robinson, M.B.; Thompson, R.C.; Coyle, J.T. Hydrolysis of the brain dipeptide N-acetyl-L-aspartyl-L-glutamate: subcellular and regional distribution, ontogeny, and the effect of lesions on N-acetylated-alpha-linked acidic dipeptidase activity (1988), J. Neurochem., 50, 1200-1209.
[Slusher 1992] Slusher, B.S.; Tsai, G.; Yoo, G.; Coyle, J.T. Immunocytochemical localization of the N-acetyl-aspartyl-glutamate (NAAG) hydrolyzing enzyme N-acetylated alpha-linked acidic dipeptidase (NAALADase) (1992), J. Comp. Neurol., 315, 217-229.
[Troyer 1997] Troyer, J.K.; Beckett, M.L.; Wright, G.L. Location of prostrate-specific membrane antigen in the LNCaP prostrate carcinoma cell line (1997), Prostate, 30, 232-242.
[Rojas 2002] Rojas, C.; Frazier, S.T.; Flanary, J.; Slusher, B.S. Kinetics and inhibition of glutamate carboxypeptidase II using a microplate assay (2002), Anal. Biochem., 310, 50-54.
[Jackson 2001a] Jackson, P.F.; Slusher, B.S. Design of NAALADase inhibitors: a novel neuroprotective strategy (2001), Curr. Med. Chem., 8, 949-957.
[Ajit 2003] Ajit, G.T.; Corse, A.M.; Coccia, C.F.; Bilak, M.M.; Rothstein, J.D.; Slusher, B.S. NAALADase inhibition protects motor neurons against chronic glutamate toxicity (2003), Eur. J. Pharmacol., 471, 177-184.
[Rodriguez 2001] Rodriguez, C.E.; Lu, H.; Martinez, A.R.; Hu, Y.; Brunelle, A.; Berkman, C.E. Inhibition of glutamate carboxypeptidase II by phosphonamidothionate derivatives of glutamic acid (2001), J. Enzyme Inhib., 16, 359-365.
[Nan 2000] Nan, F.; Bzdega, T.; Pshenichkin, S.; Wroblewski, J.T.; Wroblewska, B.; Neale, J.H.; Kozikowski, A.P. Dual function glutamate-related ligands: discovery of a novel, potent inhibitor of glutamate carboxypeptidase II possessing mGluR3 agonist activity (2000), J. Med. Chem., 43, 772-774.
[Kozikowski 2001] Kozikowski, A.P.; Nan, F.; Conti, P.; Zhang, J.; Ramadan, E.; Bzdega, T.; Wroblewska, B.; Neale, J.H.; Pshenichkin, S.; Wroblewski, J.T. Design of remarkably simple, yet potent urea-based inhibitors of glutamate carboxypeptidase II (NAALADase) (2001), J. Med. Chem., 44, 298-301.
[Jackson 2001b] Jackson, P.F.; Tays, K.L.; Maclin, K.M.; Ko, Y.S.; Li, W.; Vitharana, D.; Tsukamoto, T.; Stoermer, D.; Lu, X.C.; Wozniak, K.; Slusher, B.S. Design and pharmacological activity of phosphinic acid based NAALADase inhibitors (2001), J. Med. Chem., 44, 4170-4175.
[Majer 2003] Majer, P.; Jackson, P.F.; Delahanty, G.; Grella, B.S.; Ko, Y.S.; Li, W.; Liu, Q.; Maclin, K.M.; Polakova, J.; Shaffer, K.A.; Stoermer, D.; Vitharana, D.; Wang, E.Y.; Zakrzewski, A.; Rojas, C.; Slusher, B.S.; Wozniak, K.M.; Burak, E.; Limsakun, T.; Tsukamoto, T. Synthesis and biological evaluation of thiol-based inhibitors of glutamate carboxypeptidase II: discovery of an orally active GCP II inhibitor (2003), J. Med. Chem., 46, 1989-1996.
[Kozikowski 2004] Kozikowski, A.P.; Zhang, J.; Nan, F.; Petukhov, P.A.; Grajkowska, E.; Wroblewski, J.T.; Yamamoto, T.; Bzdega, T.; Wroblewska, B.; Neale, J.H. Synthesis of urea-based inhibitors as active site probes of glutamate carboxypeptidase II: efficacy as analgesic agents (2004), J. Med. Chem., 47, 1729-1738.
[Thomas 2000] Thomas, A.G.; Vornov, J.J.; Olkowski, J.L.; Merion, A.T.; Slusher, B.S. N-Acetylated alpha-linked acidic dipeptidase converts N-acetylaspartylglutamate from a neuroprotectant to a neurotoxin (2000), J. Pharmacol. Exp. Ther., 295, 16-22.
[Meighan 2003] Meighan, M.A.; Dickerson, M.T.; Glinskii, O.; Glinsky, V.V.; Wright, G.L., Jr.; Deutscher, S.L. Recombinant glutamate carboxypeptidase II (prostate specific membrane antigen-PSMA)-cellular localization and bioactivity analyses (2003), J. Protein Chem., 22, 317-326.
[Ghadge 2003] Ghadge, G.D.; Slusher, B.S.; Bodner, A.; Canto, M.D.; Wozniak, K.; Thomas, A.G.; Rojas, C.; Tsukamoto, T.; Majer, P.; Miller, R.J.; Monti, A.L.; Roos, R.P. Glutamate carboxypeptidase II inhibition protects motor neurons from death in familial amyotrophic lateral sclerosis models (2003), Proc. Natl. Acad. Sci. USA, 100, 9554-9559.
[Thomas 2006] Thomas, A.G.; Wozniak, K.M.; Tsukamoto, T.; Calvin, D.; Wu, Y.; Rojas, C.; Vornov, J.; Slusher, B.S. Glutamate carboxypeptidase II (NAALADase) inhibition as a novel therapeutic strategy (2006), Adv. Exp. Med. Biol., 576, 327-37.
[van der Post 2005] van der Post, J.P.; de Visser, S.J.; de Kam, M.L.; Woelfler, M.; Hilt, D.C.; Vornov, J.; Burak, E.S.; Bortey, E.; Slusher, B.S.; Limsakun, T.; Cohen, A.F.; van Gerven, J.M. The central nervous system effects, pharmacokinetics and safety of the NAALADase-inhibitor GPI 5693 (2005), Br. J. Clin. Pharmacol., 60, 128-136.
[Ghosh 2005] Ghosh, A.; Wang, X.; Klein, E.; Heston, W.D. Novel role of prostate-specific membrane antigen in suppressing prostate cancer invasiveness (2005), Cancer Res., 65, 727-731.
[Mesters 2006] Mesters, J.R.; Barinka, C.; Li, W.; Tsukamoto, T.; Majer, P.; Slusher, B.S.; Konvalinka, J.; Hilgenfeld, R. Structure of glutamate carboxypeptidase II, a drug target in neuronal damage and prostate cancer (2006), EMBO J., 25, 1375-1384.
[Yamamoto 2004] Yamamoto, T.; Hirasawa, S.; Wroblewska, B.; Grajkowska, E.; Zhou, J.; Kozikowski, A.; Wroblewski, J.; Neale, J.H. Antinociceptive effects of N-acetylaspartylglutamate (NAAG) peptidase inhibitors ZJ-11, ZJ-17 and ZJ-43 in the rat formalin test and in the rat neuropathic pain model (2004), Eur. J. Neurosci., 20, 483-494.
[Long 2005] Long, J.B.; Yourick, D.L.; Slusher, B.S.; Robinson, M.B.; Meyerhoff, J.L. Inhibition of glutamate carboxypeptidase II (NAALADase) protects against dynorphin A-induced ischemic spinal cord injury in rats (2005), Eur. J. Pharmacol., 508, 115-122.
[Marchal 2004] Marchal, C.; Redondo, M.; Padilla, M.; Caballero, J.; Rodrigo, I.; Garcia, J.; Quian, J.; Boswick, D.G. Expression of prostate specific membrane antigen (PSMA) in prostatic adenocarcinoma and prostatic intraepithelial neoplasia (2004), Histol. Histopathol., 19, 715-718.
[Castelletti 2006] Castelletti, D.; Fracasso, G.; Alfalah, M.; Cingarlini, S.; Colombatti, M.; Naim, H.Y. Apical transport and folding of prostate-specific membrane antigen occurs independent of glycan processing (2006), J. Biol. Chem., 281, 3505-3512.
[Ghosh 2004] Ghosh, A.; Heston, W.D. Tumor target prostate specific membrane antigen (PSMA) and its regulation in prostate cancer (2004), J. Cell. Biochem., 91, 528-539.
[Tsukamoto 2005] Tsukamoto, T.; Majer, P.; Vitharana, D.; Ni, C.; Hin, B.; Lu, X.C.; Thomas, A.G.; Wozniak, K.M.; Calvin, D.C.; Wu, Y.; Slusher, B.S.; Scarpetti, D.; Bonneville, G.W. Enantiospecificity of glutamate carboxypeptidase II inhibition (2005), J. Med. Chem., 48, 2319-2324.
[Majer 2006] Majer, P.; Hin, B.; Stoermer, D.; Adams, J.; Xu, W.; Duvall, B.R.; Delahanty, G.; Liu, Q.; Stathis, M.J.; Wozniak, K.M.; Slusher, B.S.; Tsukamoto, T. Structural optimization of thiol-based inhibitors of glutamate carboxypeptidase II by modification of the P1 side chain (2006), J. Med. Chem., 49, 2876-2885.
[Bzdega 2004] Bzdega, T.; Crowe, S.L.; Ramadan, E.R.; Sciarretta, K.H.; Olszewski, R.T.; Ojeifo, O.A.; Rafalski, V.A.; Wroblewska, B.; Neale, J.H. The cloning and characterization of a second brain enzyme with NAAG peptidase activity (2004), J. Neurochem., 89, 627-635.
[Urazaev 2005] Urazaev, A.K.; Grossfeld, R.M.; Lieberman, E.M. Regulation of glutamate carboxypeptidase II hydrolysis of N-acetylaspartylglutamate (NAAG) in crayfish nervous tissue is mediated by glial glutamate and acetylcholine receptors (2005), J. Neurochem., 93, 605-610.
[Sanabria 2004] Sanabria, E.R.; Wozniak, K.M.; Slusher, B.S.; Keller, A. GCP II (NAALADase) inhibition suppresses mossy fiber-CA3 synaptic neurotransmission by a presynaptic mechanism (2004), J. Neurophysiol., 91, 182-193.
[Zhong 2005] Zhong, C.; Zhao, X.; Sarva, J.; Kozikowski, A.; Neale, J.H.; Lyeth, B.G. NAAG peptidase inhibitor reduces acute neuronal degeneration and astrocyte damage following lateral fluid percussion TBI in rats (2005), J. Neurotrauma, 22, 266-276.
[Christiansen 2005] Christiansen, J.J.; Rajasekaran, S.A.; Inge, L.; Cheng, L.; Anilkumar, G.; Bander, N.H.; Rajasekaran, A.K. N-glycosylation and microtubule integrity are involved in apical targeting of prostate-specific membrane antigen: implications for immunotherapy (2005), Mol. Cancer Ther., 4, 704-714.
[Zhou 2005] Zhou, J.; Neale, J.H.; Pomper, M.G.; Kozikowski, A.P. NAAG peptidase inhibitors and their potential for diagnosis and therapy (2005), Nat. Rev. Drug Discov., 4, 1015-1026.
[Ghose 2004] Ghose, S.; Weickert, C.S.; Colvin, S.M.; Coyle, J.T.; Herman, M.M.; Hyde, T.M.; Kleinman, J.E. Glutamate carboxypeptidase II gene expression in the human frontal and temporal lobe in schizophrenia (2004), Neuropsychopharmacology, 29, 117-125.
[Guilarte 2005] Guilarte, T.R.; McGlothan, J.L.; Foss, C.A.; Zhou, J.; Heston, W.D.; Kozikowski, A.P.; Pomper, M.G. Glutamate carboxypeptidase II levels in rodent brain using [125I]DCIT quantitative autoradiography (2005), Neurosci. Lett., 387, 141-144.
[Davis 2005] Davis, M.I.; Bennett, M.J.; Thomas, L.M.; Bjorkman, P.J. Crystal structure of prostate-specific membrane antigen, a tumor marker and peptidase (2005), Proc. Natl. Acad. Sci. USA, 102, 5981-5986.
[Aggarwal 2006] Aggarwal, S.; Ricklis, R.M.; Williams, S.A.; Denmeade, S.R. Comparative study of PSMA expression in the prostate of mouse, dog, monkey, and human (2006), Prostate, 66, 903-910.
[Liu 2006] Liu, T.; Toriyabe, Y.; Berkman, C.E. Purification of prostate-specific membrane antigen using conformational epitope-specific antibody-affinity chromatography (2006), Protein Expr. Purif., 49, 251-255.
[Barinka 2004] Barinka, C.; Sacha, P.; Sklenar, J.; Man, P.; Bezouska, K.; Slusher, B.S.; Konvalinka, J. Identification of the N-glycosylation sites on glutamate carboxypeptidase II necessary for proteolytic activity (2004), Protein Sci., 13, 1627-1635.
[Kozela 2005] Kozela, E.; Wrobel, M.; Kos, T.; Wojcikowski, J.; Daniel, W.A.; Wozniak, K.M.; Slusher, B.S.; Popik, P. 2-MPPA, a selective glutamate carboxypeptidase II inhibitor, attenuates morphine tolerance but not dependence in C57/Bl mice (2005), Psychopharmacology, 183, 275-284.
[Ding 2007] Ding, P.; Helquist, P.; Miller, M.J. Design, synthesis and pharmacological activity of novel enantiomerically pure phosphonic acid-based NAALADase inhibitors (2007), Org. Biomol. Chem., 5, 826-831.
[Klusak 2009] Klusak, V.; Barinka, C.; Plechanovova, A.; Mlcochova, P.; Konvalinka, J.; Rulisek, L.; Lubkowski, J. Reaction mechanism of glutamate carboxypeptidase II revealed by mutagenesis, X-ray crystallography, and computational methods (2009), Biochemistry, 48, 4126-4138.
[Lopreato 2008] Lopreato, F.R.; Stabler, S.P.; Carvalho, F.R.; Hirata, R.D.; Hirata, M.H.; Robi, D.L.; Sampaio-Neto, L.F.; Allen, R.H.; Guerra-Shinohara, E.M. Relationships between gene polymorphisms of folate-related proteins and vitamins and metabolites in pregnant women and neonates (2008), Clin. Chim. Acta, 398, 134-139.
[Carozzi 2008] Carozzi, V.A.; Canta, A.; Oggioni, N.; Ceresa, C.; Marmiroli, P.; Konvalinka, J.; Zoia, C.; Bossi, M.; Ferrarese, C.; Tredici, G.; Cavaletti, G. Expression and distribution of high affinity glutamate transporters GLT1, GLAST, EAAC1 and of GCPII in the rat peripheral nervous system (2008), J. Anat., 213, 539-546.
[Barinka 2008] Barinka, C.; Byun, Y.; Dusich, C.L.; Banerjee, S.R.; Chen, Y.; Castanares, M.; Kozikowski, A.P.; Mease, R.C.; Pomper, M.G.; Lubkowski, J. Interactions between human glutamate carboxypeptidase II and urea-based inhibitors: structural characterization (2008), J. Med. Chem., 51, 7737-7743.
[Guilarte 2008] Guilarte, T.R.; Hammoud, D.A.; McGlothan, J.L.; Caffo, B.S.; Foss, C.A.; Kozikowski, A.P.; Pomper, M.G. Dysregulation of glutamate carboxypeptidase II in psychiatric disease (2008), Schizophr. Res., 99, 324-332.
[Han 2009] Han, L.; Picker, J.D.; Schaevitz, L.R.; Tsai, G.; Feng, J.; Jiang, Z.; Chu, H.C.; Basu, A.C.; Berger-Sweeney, J.; Coyle, J.T. Phenotypic characterization of mice heterozygous for a null mutation of glutamate carboxypeptidase II (2009), Synapse, 63, 625-635.
[Thomas 2010] Thomas, A.G.; Rojas, C.J.; Hill, J.R.; Shaw, M.; Slusher, B.S. Bioanalysis of N-acetyl-aspartyl-glutamate as a marker of glutamate carboxypeptidase II inhibition (2010), Anal. Biochem., 404, 94-96.
[Liu 2010] Liu, T.; Wu, L.Y.; Berkman, C.E. Prostate-specific membrane antigen-targeted photodynamic therapy induces rapid cytoskeletal disruption (2010), Cancer Lett., 296, 106-112.
[Hillier 2009] Hillier, S.M.; Maresca, K.P.; Femia, F.J.; Marquis, J.C.; Foss, C.A.; Nguyen, N.; Zimmerman, C.N.; Barrett, J.A.; Eckelman, W.C.; Pomper, M.G.; Joyal, J.L.; Babich, J.W. Preclinical evaluation of novel glutamate-urea-lysine analogues that target prostate-specific membrane antigen as molecular imaging pharmaceuticals for prostate cancer (2009), Cancer Res., 69, 6932-6940.
[Regino 2009] Regino, C.A.; Wong, K.J.; Milenic, D.E.; Holmes, E.H.; Garmestani, K.; Choyke, P.L.; Brechbiel, M.W. Preclinical evaluation of a monoclonal antibody (3C6) specific for prostate-specific membrane antigen (2009), Curr. Radiopharm., 2, 9-17.
[Dharmasiri 2009] Dharmasiri, U.; Balamurugan, S.; Adams, A.A.; Okagbare, P.I.; Obubuafo, A.; Soper, S.A. Highly efficient capture and enumeration of low abundance prostate cancer cells using prostate-specific membrane antigen aptamers immobilized to a polymeric microfluidic device (2009), Electrophoresis, 30, 3289-3300.
[Peng 2010] Peng, X.Q.; Li, J.; Gardner, E.L.; Ashby, C.R.; Thomas, A.; Wozniak, K.; Slusher, B.S.; Xi, Z.X. Oral administration of the NAALADase inhibitor GPI-5693 attenuates cocaine-induced reinstatement of drug-seeking behavior in rats (2010), Eur. J. Pharmacol., 627, 156-161.
[Hlouchova 2009] Hlouchova, K.; Barinka, C.; Konvalinka, J.; Lubkowski, J. Structural insight into the evolutionary and pharmacologic homology of glutamate carboxypeptidases II and III (2009), FEBS J., 276, 4448-4462.
[Haffner 2009] Haffner, M.C.; Kronberger, I.E.; Ross, J.S.; Sheehan, C.E.; Zitt, M.; Muehlmann, G.; Ofner, D.; Zelger, B.; Ensinger, C.; Yang, X.J.; Geley, S.; Margreiter, R.; Bander, N.H. Prostate-specific membrane antigen expression in the neovasculature of gastric and colorectal cancers (2009), Hum. Pathol., 40, 1754-1761.
[Maresca 2009] Maresca, K.; Hillier, S.; Femia, F.; Keith, D.; Barone, C.; Joyal, J.; Zimmerman, C.; Kozikowski, A.; Barrett, J.; Eckelman, W.; Babich, J. A series of halogenated heterodimeric inhibitors of prostate specific membrane antigen (PSMA) as radiolabeled probes for targeting prostate cancer (2009), J. Med. Chem., 52, 347-357.
[Xi 2010] Xi, Z.X.; Li, X.; Peng, X.Q.; Li, J.; Chun, L.; Gardner, E.L.; Thomas, A.G.; Slusher, B.S.; Ashby, C.R. Inhibition of NAALADase by 2-PMPA attenuates cocaine-induced relapse in rats: a NAAG-mGluR2/3-mediated mechanism (2010), J. Neurochem., 112, 564-576.
[Lapi 2009] Lapi, S.E.; Wahnishe, H.; Pham, D.; Wu, L.Y.; Nedrow-Byers, J.R.; Liu, T.; Vejdani, K.; VanBrocklin, H.F.; Berkman, C.E.; Jones, E.F. Assessment of an 18F-labeled phosphoramidate peptidomimetic as a new prostate-specific membrane antigen-targeted imaging agent for prostate cancer (2009), J. Nucl. Med., 50, 2042-2048.
[Elsaesser-Beile 2009] Elsaesser-Beile, U.; Reischl, G.; Wiehr, S.; Buehler, P.; Wolf, P.; Alt, K.; Shively, J.; Judenhofer, M.S.; Machulla, H.J.; Pichler, B.J. PET imaging of prostate cancer xenografts with a highly specific antibody against the prostate-specific membrane antigen (2009), J. Nucl. Med., 50, 606-611.
[Rubenstein 2009] Rubenstein, M.; Hollowell, C.M.; Guinan, P. Increased prostate-specific membrane antigen expression in LNCaP cells following treatment with bispecific antisense oligonucleotides directed against bcl-2 and EGFR (2009), Med. Oncol., 27, 1212-1218.
[Guo 2011] Guo, Z.; Huang, H.; Zeng, L.; Du, T.; Xu, K.; Lin,T.; Jiang, C.; Dong, W.; Cao, Y.; Chen, J.; Zhong, W.; Huang, J. Lentivirus-mediated RNAi knockdown of prostate-specific membrane antigen suppresses growth, reduces migration ability and the invasiveness of prostate cancer cells (2011), Med. Oncol., 28, 878-887.
[Kularatne 2009a] Kularatne, S.A.; Wang, K.; Santhapuram, H.K.; Low, P.S. Prostate-specific membrane antigen targeted imaging and therapy of prostate cancer using a PSMA inhibitor as a homing ligand (2009), Mol. Pharm., 6, 780-789.
[Kularatne 2009b] Kularatne, S.A.; Zhou, Z.; Yang, J.; Post, C.B.; Low, P.S. Design, synthesis, and preclinical evaluation of prostate-specific membrane antigen targeted (99m)Tc-radioimaging agents (2009), Mol. Pharm., 6, 790-800.
[Mannweiler 2009] Mannweiler, S.; Amersdorfer, P.; Trajanoski, S.; Terrett, J.; King, D.; Mehes, G. Heterogeneity of prostate-specific membrane antigen (PSMA) expression in prostate carcinoma with distant metastasis (2009), Pathol. Oncol. Res., 15, 167-172.
[Colombatti 2009] Colombatti, M.; Grasso, S.; Porzia, A.; Fracasso, G.; Scupoli, M.T.; Cingarlini, S.; Poffe, O.; Naim, H.Y.; Heine, M.; Tridente, G.; Mainiero, F.; Ramarli, D. The prostate specific membrane antigen regulates the expression of IL-6 and CCL5 in prostate tumour cells by activating the MAPK pathways (2009), PLoS ONE, 4, e4608.
[Ananias 2009] Ananias, H.J.; van den Heuvel, M.C.; Helfrich, W.; de Jong, I.J. Expression of the gastrin-releasing peptide receptor, the prostate stem cell antigen and the prostate-specific membrane antigen in lymph node and bone metastases of prostate cancer (2009), Prostate, 69, 1101-1108.
[Liu 2009a] Liu, C.; Hasegawa, K.; Russell, S.J.; Sadelain, M.; Peng, K.W. Prostate-specific membrane antigen retargeted measles virotherapy for the treatment of prostate cancer (2009), Prostate, 69, 1128-1141.
[Kuroda 2009] Kuroda, K.; Liu, H.; Kim, S.; Guo, M.; Navarro, V.; Bander, N.H. Docetaxel down-regulates the expression of androgen receptor and prostate-specific antigen but not prostate-specific membrane antigen in prostate cancer cell lines: implications for PSA surrogacy (2009), Prostate, 69, 1579-1585.
[Liu 2009b] Liu, T.; Wu, L.Y.; Choi, J.K.; Berkman, C.E. In vitro targeted photodynamic therapy with a pyropheophorbide - a conjugated inhibitor of prostate-specific membrane antigen (2009), Prostate, 69, 585-594.
[Kuang 2010] Kuang, Y.; Zhu, H.; Weng, X.; Liu, X.; Chen, Z.; Chen, H.; Jiang, B.; Zheng, Y. Antitumor immune response induced by DNA vaccine encoding human prostate-specific membrane antigen and mouse 4-1BBL (2010), Urology, 76, 510e1-510e6.
[Lee 2013a] Lee, S.; Kim, H.; Cheong, Y.; Kim, M.; Jo, S.; Youn, H.; Park, S. S1 pocket of glutamate carboxypeptidase II: A new binding site for amyloid-beta degradation (2013), Biochem. Biophys. Res. Commun., 438, 765-771.
[Choi 2014] Choi, J.; Kim, J.; Jo, S. Acetylation regulates the stability of glutamate carboxypeptidase II protein in human astrocytes (2014), Biochem. Biophys. Res. Commun., 450, 372-377.
[Toyotome 2015] Toyotome, T.; Watanabe, A.; Ochiai, E.; Kamei, K. N-acetylated alpha-linked acidic dipeptidase is identified as an antigen of Histoplasma capsulatum (2015), Biochem. Biophys. Res. Commun., 458, 483-487.
[Pavlicek 2014] Pavlicek, J.; Ptacek, J.; Cerny, J.; Byun, Y.; Skultetyova, L.; Pomper, M.G.; Lubkowski, J.; Barinka, C. Structural characterization of P1-diversified urea-based inhibitors of glutamate carboxypeptidase II (2014), Bioorg. Med. Chem. Lett., 24, 2340-2345.
[Alt 2013] Alt, J.; Stathis, M.; Rojas, C.; Slusher, B. Glutamate carboxypeptidase II is not an amyloid peptide-degrading enzyme (2013), FASEB J., 27, 2620-2625.
[Navratil 2014] Navratil, M.; Ptacek, J.; Sacha, P.; Starkova, J.; Lubkowski, J.; Bakinka, C.; Konvalinka, J. Structural and biochemical characterization of the folyl-poly-gamma-L-glutamate hydrolyzing activity of human glutamate carboxypeptidase II (2014), FEBS J., 281, 3228-3242.
[Ferraris 2014] Ferraris, D.V.; Majer, P.; Ni, C.; Slusher, C.E.; Rais, R.; Wu, Y.; Wozniak, K.M.; Alt, J.; Rojas, C.; Slusher, B.S.; Tsukamoto, T. delta-Thiolactones as prodrugs of thiol-based glutamate carboxypeptidase II (GCPII) inhibitors (2014), J. Med. Chem., 57, 243-247.
[Shi 2013] Shi, Y.; Wang, Z.; Meng, P.; Tian, S.; Zhang, X.; Yang, S. The glutamate carboxypeptidase AMP1 mediates abscisic acid and abiotic stress responses in Arabidopsis (2013), New Phytol., 199, 135-150.
[Knedlik 2014a] Knedlik, T.; Navratil, V.; Vik, V.; Pacik, D.; Sacha, P.; Konvalinka, J. Detection and quantitation of glutamate carboxypeptidase II in human blood (2014), Prostate, 74, 768-780.
[Lee 2013b] Lee, S.K.; Kim, H.; Cheong, Y.H.; Kim, M.J.; Jo, S.A.; Youn, H.S.; Park, S.I. S1 pocket of glutamate carboxypeptidase II a new binding site for amyloid-beta degradation (2013), Biochem. Biophys. Res. Commun., 438, 765-771 .
[Choi 2018] Choi, J.Y.; Ko, J.H.; Jo, S.A. HDAC1 regulates the stability of glutamate carboxypeptidase II protein by modulating acetylation status of lysine 479 residue (2018), Biochem. Biophys. Res. Commun., 497, 416-423 .
[Youn 2015] Youn, S.; Kim, K.; Ptacek, J.; Ok, K.; Novakova, Z.; Kim, Y.; Koo, J.; Barinka, C.; Byun, Y. Carborane-containing urea-based inhibitors of glutamate carboxypeptidase II Synthesis and structural characterization (2015), Bioorg. Med. Chem. Lett., 25, 5232-5236 .
[Novakova 2016a] Novakova, Z.; Cerny, J.; Choy, C.J.; Nedrow, J.R.; Choi, J.K.; Lubkowski, J.; Berkman, C.E.; Barinka, C. Design of composite inhibitors targeting glutamate carboxypeptidase II the importance of effector functionalities (2016), FEBS J., 283, 130-143 .
[Navratil 2016] Navratil, M.; Tykvart, J.; Schimer, J.; Pachl, P.; Navratil, V.; Rokob, T.; Hlouchova, K.; Rulisek, L.; Konvalinka, J. Comparison of human glutamate carboxypeptidases II and III reveals their divergent substrate specificities (2016), FEBS J., 283, 2528-2545 .
[Knedlik 2017] Knedlik, T.; Vorlova, B.; Navratil, V.; Tykvart, J.; Sedlak, F.; Vaculin, S.; Franek, M.; Sacha, P.; Konvalinka, J. Mouse glutamate carboxypeptidase II (GCPII) has a similar enzyme activity and inhibition profile but a different tissue distribution to human GCPII (2017), FEBS Open Bio, 7, 1362-1378 .
[Tykvart 2015] Tykvart, J.; Schimer, J.; Jankarik, A.; Barinkova, J.; Navratil, V.; Starkova, J.; Sramkova, K.; Konvalinka, J.; Majer, P.; Sacha, P. Design of highly potent urea-based, exosite-binding inhibitors selective for glutamate carboxypeptidase II (2015), J. Med. Chem., 58, 4357-4363 .
[Majer 2016] Majer, P.; Jankarik, A.; Krecmerova, M.; Tichy, T.; Tenora, L.; Wozniak, K.; Wu, Y.; Pommier, E.; Ferraris, D.; Rais, R.; Slusher, B. Discovery of orally available prodrugs of the glutamate carboxypeptidase II (GCPII) inhibitor 2-phosphonomethylpentanedioic acid (2-PMPA) (2016), J. Med. Chem., 59, 2810-2819 .
[Novakova 2016b] Novakova, Z.; Wozniak, K.; Jancarik, A.; Rais, R.; Wu, Y.; Pavlicek, J.; Ferraris, D.; Havlinova, B.; Ptacek, J.; Vavra, J.; Hin, N.; Rojas, C.; Majer, P.; Slusher, B.S.; Tsukamoto, T.; Barinka, C. Unprecedented binding mode of hydroxamate-based inhibitors of glutamate carboxypeptidase II structural characterization and biological activity (2016), J. Med. Chem., 59, 4539-4550 .
[Naushad 2016] Naushad, S.M.; Janaki Ramaiah, M.; Stanley, B.A.; Prasanna Lakshmi, S.; Vishnu Priya, J.; Hussain, T.; Alrokayan, S.A.; Kutala, V.K. In silico approaches to identify the potential inhibitors of glutamate carboxypeptidase II (GCPII) for neuroprotection (2016), J. Theor. Biol., 406, 137-142 .
[Knedlik 2014b] Knedlik, T.; Nayvratil, V.; Vik, V.; Pacik, D.; Sacha, P.; Konvalinka, J. Detection and quantitation of glutamate carboxypeptidase II in human blood (2014), Prostate, 74, 768-780 .
[Ptacek 2018] Ptacek, J.; Nedvedova, J.; Navratil, M.; Havlinova, B.; Konvalinka, J.; Barinka, C. The calcium-binding site of human glutamate carboxypeptidase II is critical for dimerization, thermal stability, and enzymatic activity (2018), Protein Sci., 27, 1575-1584 .
[Hicks 2017] Hicks, C.; Gregg, R.A.; Nayak, S.U.; Cannella, L.A.; Schena, G.J.; Tallarida, C.S.; Reitz, A.B.; Smith, G.R.; Rawls, S.M. Glutamate carboxypeptidase II (GCPII) inhibitor 2-PMPA reduces rewarding effects of the synthetic cathinone MDPV in rats a role for N-acetylaspartylglutamate (NAAG) (2017), Psychopharmacology, 234, 1671-1681 .
[Endepols 2018] Endepols, H.; Mottaghy, F.M.; Simsekyilmaz, S.; Bucerius, J.; Vogt, F.; Winz, O.; Richarz, R.; Krapf, P.; Neumaier, B.; Zlatopolskiy, B.D.; Morgenroth, A. In vivo molecular imaging of glutamate carboxypeptidase II expression in re-endothelialisation after Percutaneous balloon denudation in a rat model (2018), Sci. Rep., 8, 7411 .